PGP-mediated metabolite repair maintains flux through glycolysis and the pentose phosphate pathway
The Metabolite Repair Enzyme Phosphoglycolate Phosphatase Regulates Central Carbon Metabolism and Fosmidomycin Sensitivity in Plasmodium falciparum. Laure Dumont, et al. mBio. 2019 Nov-Dec;10(6):e02060-19. PMC6904873, F6

PGP-mediated metabolite repair maintains flux through glycolysis and the pentose phosphate pathway. PGP dephosphorylates 2-phospholactate (produced by an unspecified kinase[s] or a putative by-product of pyruvate kinase) and 4-phosphoerythronate (4-PE; a putative by-product of GAPDH). Loss of PGP leads to accumulation of 4-PE and partial inhibition of 6-PGD, with concomitant accumulation of 6-phosphogluconate and inhibition of enzymes in upper glycolysis. The PGP metabolic phenotype can be recapitulated by partial knockdown of 6-PGD. Abbreviations: glucose-6-phosphate isomerase (PGI), pyruvate kinase (PK), glyceraldehyde-3-phosphate dehydrogenase (GAPDH), 6-phosphogluconate dehydrogenase (6-PGD), glyoxylase I (GloI), phosphoglycolate phosphatase (PGP).

Possible Homo sapiens genes, matched automatically to the figure's text: PGP, GAPDH, GLO1
